N-methylcarbamylcholine
Rattus norvegicus, Comparative Toxicogenomics Database, MeSH C053765

Interactions in context:
- N-methylcarbamylcholine binds to [CHRNA4 protein co-treated with CHRNB2 protein] (PMID 10728888)
- N-methylcarbamylcholine binds to [NACHRALPHA1 protein co-treated with CHRNB2 protein] (PMID 10728888)
- N-methylcarbamylcholine binds to [NACHRALPHA2 protein co-treated with CHRNB2 protein] (PMID 10728888)
- N-methylcarbamylcholine binds to [NACHRALPHA3 protein co-treated with CHRNB2 protein] (PMID 10728888)
- N-methylcarbamylcholine binds to [NACHRALPHA3 protein co-treated with CHRND protein] (PMID 10728888)
- N-methylcarbamylcholine binds to [NACHRALPHA3 protein co-treated with CHRNG protein] (PMID 10728888)
